Text mining of the figure suggests these Homo sapiens genes: CCND1, MTOR, KRAS

Caption: Schematic representation of the suggested pathway by which CAFs induce cell proliferation, EMT and metastasis in CRC cell. CAF-CM induces the upregulation of UCA1 in sw480 cells and leading to upregulation of mTOR. UCA1 in cooperation with mTOR regulates downstream key effectors and induces Cyclin-D1 and suppresses p27 and miR-143, subsequently, directs the cell proliferation, EMT and metastasis of CRC cell
Paper: Cancer-associated fibroblasts enhance cell proliferation and metastasis of colorectal cancer SW480 cells by provoking long noncoding RNA UCA1. Babak Jahangiri, et al. J Cell Commun Signal. 2019 Mar;13(1):53-64. PMC6381368, Fig. 6
Pathway figure: Schematic representation of the suggested pathway by which CAFs induce cell proliferation, EMT and metastasis in CRC cell
